Pathway figure: The atypical BH3-only protein Bnip3 regulates cell death of cardiac myocytes through two separate pathways involving the mitochondria and promotes mitochondrial turnover via autophagy
Paper: Bnip3 as a Dual Regulator of Mitochondrial Turnover and Cell Death in the Myocardium. Åsa B. Gustafsson. Pediatr Cardiol. 2011 Mar;32(3):267-274. PMC3051075, F1
Text mining of the figure suggests these Homo sapiens genes: BAK1, BNIP3, BAX

Caption: The atypical BH3-only protein Bnip3 regulates cell death of cardiac myocytes through two separate pathways involving the mitochondria and promotes mitochondrial turnover via autophagy. In response to stress, Bnip3 activates the intrinsic apoptotic pathway via Bax and Bak. Activation of Bax/Bak causes permeabilization of the outer mitochondrial membrane and release of pro-apoptotic proteins such as cytochrome c, leading to activation of caspases and cell death. Bnip3 also can induce opening of the mitochondrial permeability transition pore (mPTP), a nonselective channel permeable to molecules smaller than 1.5 kDa. Opening of the mPTP leads to swelling of the inner mitochondrial membrane and subsequent rupture of the outer membrane. Bnip3 also promotes mitochondrial turnover, in which Bnip3 targets mitochondria for removal by autophagosomes. Bnip3 is anchored in the outer mitochondrial membrane via its C-terminal transmembrane domain, where it can interact with LC3/GAPARAP on the autophagosome, thereby anchoring the damaged mitochondrion to the autophagosome
